RPL14 (Homo sapiens): relations recorded in Comparative Toxicogenomics Database
Pathway Commons computed the links between genes from records about chemicals. Many just mean that two genes share a chemical or a treatment in the cited papers.

RPL14 has its expression controlled by FGF2 [PMID 37664457].
RPL14 has its state changed by AQP7 [PMID 11972053, 32406909]; AQP9 [PMID 11972053, 19341753, 32406909]; AS3MT [PMID 28537708, 32406909]; CTSL [PMID 23968587, 32406909]; GSTO1 [PMID 16930657, 32406909]; PNP [PMID 12928150, 19248796, 32406909]; SLCO1B1 [PMID 16479312, 32406909].
RPL14 is affected by (-)-epigallocatechin 3-gallate [PMID 22079256]; 2,2',4,4'-Tetrabromodiphenyl ether [PMID 31675489]; 2,4,6-tribromophenol [PMID 31675489]; 2,4-dibromophenyl 2,4,6-tribromophenyl ether [PMID 31675489]; 3',5'-cyclic UMP; 3,3',5,5'-tetrabromobisphenol A [PMID 31675489]; 4,4'-sulfonyldiphenol [PMID 34186270]; Arsenic Trioxide [PMID 20458559]; Lactic Acid [PMID 30851411]; N(alpha)-methyl-L-tryptophan [PMID 31054353]; Selenium [PMID 19244175]; Vitamin E [PMID 19244175]; all-trans-retinoic acid [PMID 33167477]; arsenite(3-) [PMID 32406909]; artenimol; atrazine [PMID 22378314]; benzo[a]pyrene diol epoxide I [PMID 19150397]; bisphenol A [PMID 25181051, 30903817, 31675489, 33376534, 37664457]; chloropicrin [PMID 26352163, 28476498]; coumarin [PMID 35688186]; cyclosporin A [PMID 20106945]; decabromodiphenyl ether [PMID 31675489]; dicrotophos [PMID 28302478]; disodium selenite [PMID 18175754]; diuron [PMID 35967413].
RPL14 is affected by hydrogen peroxide [PMID 21179406]; ivermectin [PMID 32959892]; paracetamol [PMID 22230336]; perfluorooctanoic acid [PMID 26879310]; potassium chromate [PMID 22079256]; ribonucleotide; sodium arsenite [PMID 30528433]; sunitinib [PMID 31533062]; valproic acid [PMID 29154799].
RPL14 is in a complex with G3BP1.